Curated chemical-gene interactions, Comparative Toxicogenomics Database
Organism: Canis lupus familiaris

Effects on cell and tissue processes:
- the compound inhibits the reaction [Norepinephrine results in increased regulation of blood pressure], in Cardiovascular System (PMID 4404413)
- the compound results in decreased regulation of heart rate, in Heart (PMID 4404413)
- the compound results in decreased vasoconstriction, in Blood Vessels (PMID 4404413)
- the compound results in increased vasodilation, in Blood Vessels (PMID 2567112)

Compound: Labetalol (MeSH D007741)
